AFDN-DT (Homo sapiens): relations recorded in Comparative Toxicogenomics Database
This database curates links between chemicals and genes. Its gene-to-gene pairs are inferred by rule, often only because both genes are linked to the same chemical, so the cited papers may not show a direct effect.

AFDN-DT has its expression controlled by NOG [PMID 27188386].
AFDN-DT is affected by 2,3,7,8-tetrachlorodibenzodioxine [PMID 20106945, 21632981]; N,N-diethyl-m-toluamide [PMID 28991164]; Zinc deficiency [PMID 18356318]; aflatoxin B1 [PMID 27153756, 30157460]; carbamazepine [PMID 25979313]; cyclosporin A [PMID 20106945]; dorsomorphin [PMID 27188386]; entinostat [PMID 26272509, 27188386]; fipronil [PMID 28991164]; mercury dibromide [PMID 26272509, 27188386]; methylisothiazolinone [PMID 31629900]; nickel atom [PMID 24768652, 25583101]; p-chloromercuribenzoic acid [PMID 26272509, 27188386]; panobinostat [PMID 26272509, 27188386]; paracetamol [PMID 22230336]; perfluorohexanesulfonic acid [PMID 25812627]; perfluorononanoic acid [PMID 25812627]; perfluorooctane-1-sulfonic acid [PMID 25812627]; perfluorooctanoic acid [PMID 25812627]; phenylmercury acetate [PMID 26272509, 27188386]; quercetin [PMID 21632981]; trichostatin A [PMID 26272509, 27188386]; valproic acid [PMID 23179753, 24383497, 24935251, 26272509, 27188386, 29154799].